CLTB (clathrin, light chain B)
Signalling relations curated in SPIKE. Organism: Homo sapiens.

Interacts with: HIP1 (Y2H) [PMID 15533940]; PQBP1 (IP) [PMID 16169070, 16713569]